# HrcA regulon

Organism: Desulfovibrio magneticus RS-1
Source: RegPrecise 3
Regulator type: Transcription factor
Regulation mode: repressor
Size: 5 genes in 2 operons
Method: comparative genomics reconstruction; positions are relative to the first gene's start codon

Regulated operons:
Operon hrcA-grpE-dnaK
  Site: TTGGCACTCGAAAGCCACGAGTGCCAA at -40 (score 5.8)
  hrcA (DMR_17390): Heat shock response transcriptional regulator HrcA, HrcA family
  grpE (DMR_17380): Heat shock protein GrpE
  dnaK (DMR_17370): Chaperone protein DnaK
Operon groS-groL
  Site: CTGGCACTCGCCGCAAGCGAGTGCCAG at -65 (score 5.9)
  groS (DMR_02720): Heat shock protein 60 family co-chaperone GroES
  groL (DMR_02710): Heat shock protein 60 family chaperone GroEL

Biological process: Heat shock response
Effector: Heat shock
Regulator family: HrcA
Regulator locus tag: DMR_17390
Regulog: HrcA - Desulfovibrionales
